An example of a pathway depicting biotic stress response in rice
Plant Reactome: a knowledgebase and resource for comparative pathway analysis. Sushma Naithani, et al. Nucleic Acids Res. 2020 Jan 8;48(D1):D1093-D1103. PMC7145600, F2

An example of a pathway depicting biotic stress response in rice. Current knowledge related to ‘Recognition of fungal and bacterial pathogens and immunity response’ has been summarized in this pathway. Depending on the type of pathogen, components of the microbial cell walls (e.g. fungal chitin, or bacterial peptidoglycan) serve as elicitors in plant innate immunity. The chitin elicitor binding protein (CEBiP) acts as the chitin receptor, whereas membrane-localized lysin motif-containing proteins 4 and 6 (LYP4 and LYP6) bind to peptidoglycan and chitin. Eventually, the binding of microbial cell wall components to plant cell membrane receptor(s) induces a downstream signaling cascade, which in turn triggers expression of regulatory factors, defense-related genes, and the components of programmed cell death leading to pathogen resistance. View pathway at https://plantreactome.gramene.org/PathwayBrowser/#/R-OSA-9611432

Candidate Homo sapiens genes, from OCR of the figure and alias matching: SGPL1, SH2D1A, AOC2, CERKL
